Curated chemical-gene interactions, Comparative Toxicogenomics Database
Organism: Homo sapiens

Interactions in context:
- the compound inhibits the reaction [SLC22A2 protein results in increased uptake of 4-(4-dimethylaminostyryl)-1-methylpyridinium] (PMID 21599003)

Compound: Naphazoline (MeSH D009278)
